Subunit: PPARG
Organism: Homo sapiens

Complexes listed under this subunit:
PPARG, RXRG [KEGG-MEDICUS]
PPARG, NRIP1 [PDB; PDB:9cwn]
PPARG, NFKBIB [PDB; PDB:9ck0]
PPARG x2 [PDB; PDB:7cxe, PDB:4r2u, PDB:3po9, PDB:6dgr, PDB:3wj5, PDB:2zk3, PDB:3osw, PDB:4prg]
PPARG x2, PPARGC1A x2 [PDB; PDB:6t1v, PDB:3v9t, PDB:6ad9, PDB:5z6s, PDB:8bf1, PDB:8dk4, PDB:6fzf, PDB:6ms7]